Complex: SNARE complex (Stx1a, Snap25, Vamp8)
Species: Rattus norvegicus
Database: CORUM
Description: SNARE (N-ethylmaleimide-sensitive factor attachment protein receptor) complexes are responsible for membrane fusion in the secretory pathway.
Functions: vesicle fusion; synaptic vesicle transport; synaptic vesicle exocytosis
Purification: far western blotting
Reference: PMID 10336434

Subunits (3):
- Snap25 (synaptosome associated protein 25): Synaptosomal-associated protein 25
- Stx1a (syntaxin 1A): Syntaxin-1A
- Vamp8 (vesicle-associated membrane protein 8): Vesicle-associated membrane protein 8
